RHEA:67604: N(6)-methyl-dATP + H2O = N(6)-methyl-dAMP + diphosphate + H(+)

Left side:
- N(6)-methyl-dATP [N6-methyl-dATP(4−)]: CHEBI:172872; formula C11H14N5O12P3, charge -4; SMILES CNc1ncnc2c1ncn2[C@H]1C[C@H](O)[C@@H](COP(=O)([O-])OP(=O)([O-])OP(=O)([O-])[O-])O1
- H2O [water]: CHEBI:15377; formula H2O, charge 0; SMILES O
Right side:
- N(6)-methyl-dAMP [N6-methyl-dAMP(2−)]: CHEBI:169976; formula C11H14N5O6P, charge -2; SMILES CNc1ncnc2c1ncn2[C@H]1C[C@H](O)[C@@H](COP(=O)([O-])[O-])O1
- diphosphate [diphosphate(3−)]: CHEBI:33019; formula HO7P2, charge -3; SMILES O=P([O-])([O-])OP(=O)([O-])O
- H(+) [hydron]: CHEBI:15378; formula H, charge 1; SMILES [H+]
Reaction SMILES (left to right): CNC1=NC=NC2=C1N=CN2[C@H]1C[C@H](O)[C@@H](COP(=O)([O-])OP(=O)([O-])OP(=O)([O-])[O-])O1.[H]O[H]>>CNC1=NC=NC2=C1N=CN2[C@H]1C[C@H](O)[C@@H](COP(=O)([O-])[O-])O1.O=P([O-])([O-])OP(=O)([O-])O.[H+]
Status: approved, chemically balanced.
Gene Ontology function: GO:0106431 N6-methyl-(d)ATP hydrolase activity
Cross-references: Reactome R-HSA-9731613.3

Enzymes curated in Swiss-Prot (5 proteins, 5 organisms):
- Canis lupus familiaris (Dog) (Canis familiaris): NUDT1, Oxidized purine nucleoside triphosphate hydrolase (F1P963; physiological direction left-to-right; experimental; PMID:32144205)
- Danio rerio (Zebrafish) (Brachydanio rerio): nudt1, Oxidized purine nucleoside triphosphate hydrolase (Q7ZWC3; physiological direction left-to-right; experimental; PMID:32144205)
- Homo sapiens (Human): NUDT1, Oxidized purine nucleoside triphosphate hydrolase (P36639; physiological direction left-to-right; experimental; PMID:32144205)
- Mus musculus (Mouse): Nudt1, Oxidized purine nucleoside triphosphate hydrolase (P53368; physiological direction left-to-right; experimental; PMID:32144205)
- Rattus norvegicus (Rat): Nudt1, Oxidized purine nucleoside triphosphate hydrolase (P53369; physiological direction left-to-right; experimental; PMID:32144205)

Literature: PMID:32144205
